Methanesulfonic Acid degradation pathway (EAWAG Biocatalysis/Biodegradation Database)

Methanesulfonic Acid Pathway Map
Dimethyl sulfide (DMS) is the principal biogenic organic sulfur compound entering the atmosphere, where it undergoes light and chemical oxidation. Methanesulfonic acid (MSA), a strong acid that does not undergo photochemical oxidation, is produced by this oxidation and deposited on the earth's surface, where it can be biodegraded as shown below (Higgins et al., 1996).
Organisms known to start this pathway: Proteobacteria alpha subclass M2.

Reactions in order from the starting compound:
1. methanesulfonate monooxygenase (EC 1.14.13.111): Methanesulfonate (CS([O-])(=O)=O) + O2 + NADH + H+ => Hydrogen Sulfite ([O-]S([O-])=O) + Formaldehyde (C=O) + NAD+ + H2O; rule bt0286: Alkylsulfonic acid derivative to Aldehyde + Sulfurous acid; reference: Higgins TP, Davey M, Trickett J, Kelly DP, Murrell JC. Microbiology (1996) 142 ( Pt 2): 251-60.

Text map:
               Methanesulfonic acid (MSA)
            Proteobacteria alph subclass M2
                          |
                          |
                          |
                          | msa monooxygenase (MSAMO)
                          |
                          |
                          v
                     Formaldehyde + Sulfurous acid
                          |
                          |
                          |
                          |
                          |
                          |
                          v
                        to the
                  C1 Metabolic Cycle